Clomipramine Metabolism Pathway
Source: PathBank, through Pathway Commons. Organism: Homo sapiens.
Genes (4): CYP1A2, CYP2C19, CYP2D6, CYP3A4
Small molecules (4): 3-(2-chloro-5,6-dihydrobenzo[b][1]benzazepin-11-yl)-N-methyl-1-propanamine; clomipramine; dihydrogen; formaldehyde
Pathway Commons derived these pairs by rule from the database's reactions. Any PMIDs belong to those reactions, and may not test the pair.

Network:
- CYP1A2 catalyses a step that precedes the step catalysed by CYP2D6 [PMID 21277363, 28478157, 31629065].
- CYP2C19 catalyses a step that precedes the step catalysed by CYP1A2 [PMID 9714305, 10910964, 15961252, 16790556]; CYP2D6 [PMID 28478157, 31629065].
- CYP3A4 catalyses a step that precedes the step catalysed by CYP1A2 [PMID 15560889, 24016712, 29698620]; CYP2D6 [PMID 24246759, 28478157, 31629065].
- 3-(2-chloro-5,6-dihydrobenzo[b][1]benzazepin-11-yl)-N-methyl-1-propanamine is consumed under control of CYP1A2, CYP2D6.
- dihydrogen is consumed under control of CYP2D6 [PMID 10741631].
- clomipramine is consumed under control of CYP1A2, CYP2C19, CYP2D6, CYP3A4.
- 3-(2-chloro-5,6-dihydrobenzo[b][1]benzazepin-11-yl)-N-methyl-1-propanamine is used to produce formaldehyde.
- clomipramine is used to produce 3-(2-chloro-5,6-dihydrobenzo[b][1]benzazepin-11-yl)-N-methyl-1-propanamine, formaldehyde.
- CYP1A2 controls production of 3-(2-chloro-5,6-dihydrobenzo[b][1]benzazepin-11-yl)-N-methyl-1-propanamine; formaldehyde [PMID 8553685].
- CYP2C19 controls production of 3-(2-chloro-5,6-dihydrobenzo[b][1]benzazepin-11-yl)-N-methyl-1-propanamine; formaldehyde [PMID 15616152].
- CYP3A4 controls production of 3-(2-chloro-5,6-dihydrobenzo[b][1]benzazepin-11-yl)-N-methyl-1-propanamine; formaldehyde [PMID 9586962].
- dihydrogen reacts with clomipramine.